3-O-[beta-D-GalNAc-(1->3)-beta-D-GlcNAc-(1->4)-alpha-D-Man]-L-Thr-[protein] (cpd42434) in ModelSEED biochemistry

Formed in:
- 3-O-[N-Acetyl-beta-D-glucosaminyl-(1->4)-alpha-D-mannosyl]-L-threonyl-[protein] + UDP-GalNAc <=> UDP + H+ + 3-O-[beta-D-GalNAc-(1->3)-beta-D-GlcNAc-(1->4)-alpha-D-Man]-L-Thr-[protein] (rxn50698)
Consumed in:
- ATP + 3-O-[beta-D-GalNAc-(1->3)-beta-D-GlcNAc-(1->4)-alpha-D-Man]-L-Thr-[protein] <=> ADP + H+ + 3-O-[beta-D-GalNAc-(1->3)-beta-D-GlcNAc-(1->4)-(O-6-P-alpha-D-Man)]-Thr-[protein] (rxn53338)